MNXR193432: reaction in the MetaNetX namespace

Reaction: 2-[(3Z)-indol-3-ylidene]acetaldehyde + H2O2 = indole-3-acetaldehyde + O2
Mass and charge balanced.

The same reaction in each source database:
- MetaCyc RXN-21808: (indol-3-yl)acetaldehyde + dioxygen => 2-[(3Z)-indol-3-ylidene]acetaldehyde + hydrogen peroxide
